Pathway figure: Putative mechanisms of cellular stress due to nanoplastics (NPs) exposure in fish sperm cells
Paper: The Impact of Nanoplastics on the Quality of Fish Sperm: A Review. Hayam Djafar, et al. Animals (Basel). 2026 Jan;16(1). PMC12784842, F1
Candidate Homo sapiens genes, from OCR of the figure and alias matching: BAX, IL1B, RIPK3

Caption: Putative mechanisms of cellular stress due to nanoplastics (NPs) exposure in fish sperm cells. NPs may cross the blood–testis barrier, triggering oxidative stress, inflammation, and the activation of intracellular necrotic and apoptotic pathways, ultimately impairing spermatogenesis. In fish, research on the cytotoxic effects of NPs in sperm cells remains limited and is generally restricted to a few laboratory model species (see Table 1). Furthermore, although canonical stress-related signaling pathways are broadly conserved across vertebrates, key components and their effectiveness may vary among fish species. From the studies in fish and mammalian model species, the minimum common set of molecular alterations in fish sperm cells in response to internalized NPs, as illustrated in the figure, includes: (i) the generation of reactive oxygen species (ROS) and pro-inflammatory mediators; (ii) the activation of PPARγ/RIPK3 signaling pathways involved in necrotic and apoptotic signaling; and (iii) the participation of p53, and JNK/p38 MAPK signaling in pro-apoptotic pathways. Upon NPs exposure, nuclear factor-κB (NF-κB) enhances the synthesis of pro-inflammatory cytokines (such as interleukin 1, IL-1β; and tumor necrosis factor alpha, TNFα) which may induce oxidative stress, DNA damage (with concomitant p53 activation), and malformations in mature sperm cells. ROS production further upregulates p53 expression, which in turn activates genes encoding cell cycle arrest factors and mediates Bax/Bcl-2-dependent permeabilization of the mitochondrial outer membrane, leading to mitochondrial damage and cytochrome c (Cyt C) release to initiate caspase-dependent apoptotic signaling. Additionally, p53 activation facilitates Ca2+ accumulation in the endoplasmic reticulum, augmenting the pro-apoptotic calcium effects in the mitochondria. JNK/p38 MAPK signaling pathways, primarily activated by environmental stressors and oxidative stress, regulate cellular responses to inflammatory factors, and may also induce the apoptosis machinery by modulating the expression of other apoptotic regulators, including p53, Bcl-2, and caspases. NPs exposure usually alters the metabolism of lipids and steroidogenic hormones mediated by the activation of the peroxisome proliferator-activated receptor (PPAR) signaling pathway, potentially inducing dysgenesis during sperm-cell development. The reciprocal regulation between receptor-interacting protein kinase 3 (RIPK3) and PPARγ influences the onset of programmed necrotic or apoptotic signaling cascades, contributing to inflammatory processes. Combined with endocrine disruptors and other contaminants, the exposure to NPs may also alter the epigenome of germ cells, impairing the developmental pathways
